Gsr (MGI:MGI:95804)
GO-CAM causal activity model. Organism: Mus musculus.

Annotated activities:
- Gsr has glutathione-disulfide reductase (NADPH) activity [direct assay: PMID 7323947]
- Gsr has glutathione-disulfide reductase (NADPH) activity; occurs in metanephros [direct assay: PMID 2139228]
- Gsr has glutathione-disulfide reductase (NADPH) activity; occurs in erythrocyte [direct assay: PMID 8417789]
- Gsr acts causally upstream of or within glutathione metabolic process [curator inference: PMID 1235912]
Other statements:
- Gsr (located in external side of plasma membrane) [direct assay: PMID 24029230]
- Gsr (located in mitochondrion (part of brain)) [high throughput direct assay: PMID 14651853]
- Gsr (located in mitochondrion (part of liver)) [high throughput direct assay: PMID 14651853]
- Gsr (located in mitochondrion (part of metanephros)) [high throughput direct assay: PMID 14651853]
- Gsr (located in mitochondrion) [high throughput direct assay: PMID 18614015]
- glutathione-disulfide reductase (NADPH) activity